Type: synthetic organic

Targets:
1. 5-HT2A receptor [HTR2A] (agonist, full agonist; pKi 7.2; human; PMID 15322733)
2. 5-HT2B receptor [HTR2B] (agonist, full agonist, selective; pKi 7.3-8.6; human; PMID 15322733, 15466450, 12970106)
3. 5-HT2C receptor [HTR2C] (agonist, full agonist; pKi 6.9-7.1; human; PMID 15322733, 12970106)

Ligand: BW723C86